Target: heat shock protein family A (Hsp70) member 5
Class: protein
Family: Heat shock proteins
Genes: human HSPA5; mouse Hspa5; rat Hspa5

Ligands:
- Endogenous: cerebral dopamine neurotrophic factor [CDNF] (binding; human)
- VER155008 (inhibitor, inhibition, non-selective; human; PMID 19256508)
- compound 12 [Zhu et al., 2026] (inhibitor, inhibition, selective; pIC50 6.0; human)